MNXR154395: R 3 Hydroxyacid Acyl CoA Synthetase C80

Reaction: 3 hydroxyoctanoic acid (MNXM1092450) + ATP (MNXM3) + CoA (MNXM727276) = diphosphate (MNXM11) + (R)-Hydroxyoctanoyl-CoA (MNXM4930) + AMP (MNXM728294)
Not balanced or not checked.

The same reaction in each source database:
- BiGG ACSPHAC80 (R 3 Hydroxyacid Acyl CoA Synthetase C80): AMP C10H12N5O7P + Diphosphate + (R)-Hydroxyoctanoyl-CoA = ATP C10H12N5O13P3 + Coenzyme A + 3 hydroxyoctanoic acid
